MNXR167748: reaction in the MetaNetX namespace

Reaction: reduced [NADPH--hemoprotein reductase] (MNXM1090405) + hexacosanoate (MNXM1833) + O2 (MNXM735438) = oxidized [NADPH--hemoprotein reductase] (MNXM1090406) + 26-hydroxyhexacosanoate (MNXM23846) + H2O (WATER)
Not balanced or not checked.

The same reaction in each source database:
- Rhea 40083: hexacosanoate + reduced [NADPH--hemoprotein reductase] + O2 = 26-hydroxyhexacosanoate + oxidized [NADPH--hemoprotein reductase] + H2O + H(+)
